A biochemical reaction

## Equation
Phenyllactate + NAD+ <=> Phenylpyruvate + NADH + H+

## Compounds
  NAD+ (C00003, C21H28N7O14P2)
  NADH (C00004, C21H29N7O14P2)
  H+ (C00080, H)
  Phenylpyruvate (C00166, C9H8O3)
  Phenyllactate (C05607, C9H10O3)

## Substrate-product pairs
  NAD+ / NADH (RC00001)
  Phenylpyruvate / Phenyllactate (RC00031)

## Pathways
  Phenylalanine metabolism (map00360)
  Tropane, piperidine and pyridine alkaloid biosynthesis (map00960)
  Metabolic pathways (map01100)
  Biosynthesis of secondary metabolites (map01110)

This reaction is phenyllactate:NAD+ oxidoreductase.
KEGG reaction R01370

## Enzymes
  1.1.1.223 isopiperitenol dehydrogenase (EC 1.1.1.110)
  hydroxyphenylpyruvate reductase (EC 1.1.1.237)

## Orthologs
  hydroxycarboxylate dehydrogenase B (hcxB, K13574): E. coli hcxB
  hydroxyphenylpyruvate reductase (HPPR, K18606)
  aromatic 2-oxoacid reductase (fldH, K23109)

## Comment
  NADP+ (see R01371)
